Pathway: D-galactose 6-phosphate degradation
Organism: Staphylococcus aureus (strain Newman)

Class: Carbohydrate metabolism

Sub-pathway: D-tagatose 6-phosphate from D-galactose 6-phosphate
Step 1 of 1: Galactose-6-phosphate isomerase subunit LacA, gene lacA (NWMN_2099), UniProt A6QJ39, EC 5.3.1.26
  aldehydo-D-galactose 6-phosphate = keto-D-tagatose 6-phosphate [RHEA:13033]
  Evidence for the pathway: by sequence model
Step 1 of 1: Galactose-6-phosphate isomerase subunit LacB, gene lacB (NWMN_2098), UniProt A6QJ38, EC 5.3.1.26
  aldehydo-D-galactose 6-phosphate = keto-D-tagatose 6-phosphate [RHEA:13033]
  Evidence for the pathway: by sequence model
